Risdiplam
Macaca fascicularis, Comparative Toxicogenomics Database, MeSH C000629884

Risdiplam affects the splicing of mRNA:
- APLP2, FOXM1, MADD, STRN3 (PMID 36894038)
